# Alzheimer
Organism: Homo sapiens
SIGNOR pathway: SIGNOR-AD

Alzheimer's disease (AD) is one of the major causes of dementia, AD is a brain disorder affecting the elderly and is characterized by the formation of two main protein aggregates: senile plaques and neurofibrillary tangles, which are involved in the process leading to progressive neuronal degeneration and death. The senile plaques are generated by a deposition in the human brain of fibrils of the beta-amyloid peptide (Abeta), a fragment derived from the proteolytic processing of the amyloid precursor protein (APP). Tau protein is the major component of paired helical filaments (PHFs), which form a compact filamentous network described as neurofibrillary tangles (NFTs).Two main protein kinases have been shown to be involved in anomalous tau phosphorylations: the cyclin-dependent kinase Cdk5 and glycogen synthase kinase GSK3beta. Several different studies have provided evidence implicating oxidative stress, calcium balance and mitochondrial apoptotic pathways a as major pathogenic mechanism in AD.

Causal relations, from stimulus to outcome:
1. NCSTN (Nicastrin) [receptor] is a component of gamma-secretase (complex) [receptor].
  Evidence (PMID 25610395; Homo sapiens): -Secretase is a four subunit, 19-pass transmembrane enzymeBiochemical studies indicated that -secretase activity is catalyzed by the presenilin (PS)-containing macromolecular complex (Li et al., 2000a). The search for other components of the complex revealed three additional proteins: nicastrin (Nct), anterior pharynx-defective-1 (Aph-1), and presenilin enhancer-2 (Pen-2)
2. PSEN1 (Presenilin-1) [receptor] is a component of gamma-secretase (complex) [receptor].
  Evidence (PMID 25610395; Homo sapiens): -Secretase is a four subunit, 19-pass transmembrane enzymeBiochemical studies indicated that -secretase activity is catalyzed by the presenilin (PS)-containing macromolecular complex (Li et al., 2000a). The search for other components of the complex revealed three additional proteins: nicastrin (Nct), anterior pharynx-defective-1 (Aph-1), and presenilin enhancer-2 (Pen-2)
3. CDK5R1 (Cyclin-dependent kinase 5 activator 1) is a component of CDK5/CDK5R1 (complex).
  Evidence (PMID 11331872; Homo sapiens): Induced p35 forms a complex with Cdk5 and activates its kinase activity
4. APAF1 (Apoptotic protease-activating factor 1) is a component of Apoptosome (complex).
  Evidence (PMID 10206961; in vitro): APAF-1 binds and hydrolyzes ATP or dATP to ADP or dADP, respectively. The hydrolysis of ATP/dATP and the binding of cytochrome c promote APAF-1 oligomerization, forming a large multimeric APAF-1.cytochrome c complex. Such a complex can be isolated using gel filtration chromatography and is by itself sufficient to recruit and activate procaspase-9.
5. TNF (Tumor necrosis factor) [extracellular] up-regulates the activity of TNFRSF1A [receptor] by binding.
  Evidence (PMID 14732063; Homo sapiens): Tumour necrosis factor (TNF) exerts two main effects: a beneficial one as an anti-infection, anti-tumour cytokine, and a detrimental one in the systemic inflammatory response syndrome (SIRS). Two receptors (TNF-R) mediate these effects. two distinct types of TNF-Rs have been identified and molecularly cloned: TNF-R55 (also referred to as TNFR1, p55 or CD120a) and TNF-R75 (also called TNFR2, p75 or CD120b)
  Evidence (PMID 23070005; Homo sapiens): For TNFR1, the cytokine TNFα binds to the receptor and triggers its trimerization, which leads to the assembly of the receptor complex and initiation of signaling.
  Evidence (PMID 17151142; Homo sapiens): TNF-α has two distinct plasma membrane receptors known as p55 and p75. These data indicate that myogenic activation of p38 requires TNF-alpha receptor-mediated signaling
  Evidence (PMID 11502070; Homo sapiens): Binding of tnf to the extracellular domain of tnfrsf1a leads to homotrimerization.
  Evidence (PMID 10634209; Homo sapiens): TNF-induced apoptosis is mediated primarily through the activation of type I receptors
  Evidence (PMID 21133840; Homo sapiens): TNF alpha and IFN gamma exhibit a cross-talk at the level of TNFR1 to induce activation of macrophages
6. NCSTN [receptor] up-regulates PSEN2 by binding.
  Evidence (PMID 10993067; Homo sapiens; Gamma secretase subunit. Leads to PS1/PS2 eterodimer complex stabilisation): Nicastrin, a transmembrane glycoprotein, forms high molecular weight complexes with presenilin 1 and presenilin 2.
7. NCSTN [receptor] up-regulates PSEN1 [receptor] by binding.
  Evidence (PMID 12603837; Homo sapiens; Gamma secretase subunit. Leads to PS1/PS2 eterodimer complex stabilisation): Nicastrin, a transmembrane glycoprotein, forms high molecular weight complexes with presenilin 1 and presenilin 2.
  Evidence (PMID 12471034; Homo sapiens; Gamma secretase subunit. Leads to PS1/PS2 eterodimer complex stabilisation): Nicastrin, a transmembrane glycoprotein, forms high molecular weight complexes with presenilin 1 and presenilin 2.
  Evidence (PMID 14572442; Homo sapiens, ovary; Gamma secretase subunit. Leads to PS1/PS2 eterodimer complex stabilisation): Nicastrin, a transmembrane glycoprotein, forms high molecular weight complexes with presenilin 1 and presenilin 2.
8. CAST (Calpastatin) down-regulates the activity of CAPN1 by binding.
  Evidence (PMID 25969760; Homo sapiens, Alzheimer disease specific cell type): In addition to Ca2+, calpastatin has a key role in the regulation of calpain. Calpastatin, a heat-stable protein ranging from ~70 to ~140 kDa of apparent molecular weight depending on the cell type, is considered a specific endogenous inhibitor of calpains The calpastatin molecule contains four inhibitory units [75–77]. Each of these units binds to one calpain molecule [75–77]. Therefore, the ratio calpain/calpastatin plays a key role in the regulation of calpain activity [78–80]. The inhibitory effect of calpastatin requires Ca2+-dependent high-affinity binding to three sites of calpain
9. TNFRSF1A (Tumor necrosis factor receptor superfamily member 1A) [receptor] up-regulates the activity of TRADD by binding.
  Evidence (PMID 11502070; Homo sapiens): The death domain of tnfrsf1a provides a novel molecular interface that interacts specifically with the death domain of tradd.
  Evidence (PMID 21232017; Mus musculus, MEF cell, macrophage): TRADD and RIP1 contain a C‐terminal death domain which mediates binding to the death domain of TNFR1. Upon association with ligated TNFR1, TRADD further recruits the adapter protein TRAF2 via its N‐terminal TRAF‐binding domain
  Evidence (PMID 7758105; Homo sapiens, HEK-293 cell): We have identified a novel 34 kda protein, designated tradd, that specifically interacts with an intracellular domain of tnfr1 tradd interacts with the death domain of tnfrsf1a to initiate distinct signaling cascades for two of the most important biological activities of tnf, nf-kb activation and programmed cell death tradd, a novel protein that specifically interacts with the death domain of tnfr1 and activates signaling pathways for both of these activities when overexpressed.
10. PSEN1 [receptor] up-regulates gamma-secretase (complex) [receptor] by cleavage.
  Evidence (PMID 10593990; Homo sapiens; Gamma secretase subunit that leads a proteolitic cleavage through Asp257 and Asp385 after transport to cell surface.): Presenilin-1 (ps1), a polytopic membrane protein primarily localized to the endoplasmic reticulum, is required for efficient proteolysis of both notch and beta-amyloid precursor protein (app) within their trans- membrane domains.
  Evidence (PMID 10497236; Homo sapiens; Gamma secretase subunit that leads a proteolitic cleavage through Asp257 and Asp385 after transport to cell surface.): Presenilin-1 (ps1), a polytopic membrane protein primarily localized to the endoplasmic reticulum, is required for efficient proteolysis of both notch and beta-amyloid precursor protein (app) within their trans- membrane domains.
11. gamma-secretase (complex: PSEN1, NCSTN, APH1A, PSENEN) [receptor] up-regulates the activity of APP [receptor] by cleavage.
  Evidence (PMID 19958215; Homo sapiens, Alzheimer disease specific cell type): The production and accumulation of the beta amyloid protein (Abeta) is a key event in the cascade of oxidative and inflammatory processes that characterizes Alzheimer's disease (AD). A multi-subunit enzyme complex, referred to as gamma (gamma) secretase, plays a pivotal role in the generation of Abeta from its parent molecule, the amyloid precursor protein (APP).
12. CAPN1 (Calpain-1 catalytic subunit) up-regulates the activity of CDK5/CDK5R1 (complex) by cleavage.
  Evidence (PMID 25969760; Homo sapiens, Alzheimer disease specific cell type): Calpains also modulate the activity of CDK5. Physiologically, CDK 5 is activated by p35 and its cleaved product p25. The latter has a longer half life than p35 and therefore it is a more potent activator of CDK5. The cleavage of p35 to p25 is mediated by calpain
13. CAPN1 up-regulates the activity of GSK3A by cleavage.
  Evidence (PMID 25969760; Homo sapiens, Alzheimer disease specific cell type): Thus, it has been shown that calpain cleaves the inhibitory domain of GSK3 generating two fragments of 40 and 30 kDa. This cleavage enhanced activity of the kinase
14. CAPN1 up-regulates the activity of GSK3B by cleavage.
  Evidence (PMID 25969760; Homo sapiens, Alzheimer disease specific cell type): Thus, it has been shown that calpain cleaves the inhibitory domain of GSK3 generating two fragments of 40 and 30 kDa. This cleavage enhanced activity of the kinase
15. CAPN1 down-regulates the activity of MAPT by cleavage.
  Evidence (PMID 25969760; Homo sapiens, Alzheimer disease specific cell type): Besides tau phosphorylation, calpain activation might play a role in tau-mediated neurodegeneration by inducing tau cleavage. In vitro studies have shown that both fetal and adult tau isoforms are rapidly proteolyzed by calpains
16. CAPN1 up-regulates the activity of CDK5R1 by cleavage.
  Evidence (PMID 25969760; Homo sapiens, Alzheimer disease specific cell type): Calpains also modulate the activity of CDK5. Physiologically, CDK 5 is activated by p35 and its cleaved product p25. The latter has a longer half life than p35 and therefore it is a more potent activator of CDK5. The cleavage of p35 to p25 is mediated by calpain
17. APP (Amyloid-beta precursor protein) [receptor] up-regulates GSK3A (indirect).
  Evidence (PMID 16446437; Homo sapiens, neuron): These results suggest a direct relationship between app proteolytic processing, but not amyloid-_, in gsk-3_ activation and tau phosphorylation in human neurons.
18. APP [receptor] up-regulates the activity of NAE1 by binding.
  Evidence (PMID 25568892; Homo sapiens, Alzheimer disease specific cell type): Alzheimer's disease (AD) is the gradual loss of the cognitive function due to neuronal death. Currently no therapy is available to slow down, reverse or prevent the disease. Here we analyze the existing data in literature and hypothesize that the physiological function of the Amyloid Precursor Protein (APP) is activating the AppBp1 pathway and this function is gradually lost during the progression of AD pathogenesis.
19. APP [receptor] up-regulates Amyloid_fibril_formation (phenotype) (indirect).
  Evidence (PMID 11578751; Homo sapiens): Neurodegeneration in Alzheimer's disease is a pathologic condition of cells rather than an accelerated way of aging. The senile plaques are generated by a deposition in the human brain of fibrils of the β-amyloid peptide (Aβ), a fragment derived from the proteolytic processing of the amyloid precursor protein (APP). Tau protein is the major component of paired helical filaments (PHFs), which form a compact filamentous network described as neurofibrillary tangles (NFTs).
20. MAPT (Microtubule-associated protein tau) down-regulates Neurofibrillary tangle formation (phenotype) (indirect).
  Evidence (PMID 11578751; Homo sapiens): Tau is a multifunctional microtubule-associated protein that plays major roles in the assembly of microtubules, the stabilization of microtubules against dynamic instability, and in bridging these polymers with other cytoskeletal filaments 43, 44, 45, 46 and 47. In normal brain, the equilibrium between phosphorylations and dephosphorylations of tau modulates the stability of the cytoskeleton and consequently axonal morphology. The earliest modification found in Alzheimer brains consists of hyperphosphorylations on tau by the action of different protein kinase and phosphatase systems that appear to lead to structural and conformational changes in this protein, thus affecting its binding with tubulin and the capacity to promote microtubule assembly
21. MAPT up-regulates Neurofibrillary tangle formation (phenotype) (indirect).
  Evidence (PMID 11578751; Homo sapiens): Tau is a multifunctional microtubule-associated protein that plays major roles in the assembly of microtubules, the stabilization of microtubules against dynamic instability, and in bridging these polymers with other cytoskeletal filaments 43, 44, 45, 46 and 47. In normal brain, the equilibrium between phosphorylations and dephosphorylations of tau modulates the stability of the cytoskeleton and consequently axonal morphology. The earliest modification found in Alzheimer brains consists of hyperphosphorylations on tau by the action of different protein kinase and phosphatase systems that appear to lead to structural and conformational changes in this protein, thus affecting its binding with tubulin and the capacity to promote microtubule assembly
22. GSK3A (Glycogen synthase kinase-3 alpha) down-regulates MAPT by phosphorylation at Ser579 (NVKSKIGsTENLKHQ).
  Evidence (PMID 9771888; Homo sapiens, neuron; The effect has been demonstrated using P10636-8): Tau is phosphorylated by gsk-3 at several sites found in alzheimer disease and its biological activity markedly inhibited only after it is prephosphorylated by a-kinase.
  Evidence (PMID 7566348; Homo sapiens, neuron): The ability of p42 map and p44 map kinases, glycogen synthase kinases 3 alpha and 3 beta (gsk-3 alpha and gsk-3 beta) to phosphorylate tau in transfected cos cells was investigated. Both gsk-3 alpha and gsk-3 beta phosphorylated tau to produce a phf-like state of phosphorylation but the map kinases failed to induce such a transformation in tau.
23. GSK3A down-regulates the activity of MAPT by phosphorylation at Ser641 (KVTSKCGsLGNIHHK).
  Evidence (PMID 7706316; Homo sapiens, Alzheimer disease specific cell type): Microtubule-associated protein/microtubule affinity-regulating kinase (p110mark). A novel protein kinase that regulates tau-microtubule interactions and dynamic instability by phosphorylation at the Alzheimer-specific site serine 262.
24. GSK3B (Glycogen synthase kinase-3 beta) down-regulates the activity of PSEN1 [receptor] by phosphorylation at Ser353 (SHLGPHRsTPESRAA), Ser357 (PHRSTPEsRAAVQEL); acting in GSK3B/Axin/APC.
  Evidence (PMID 17360711; Homo sapiens, HEK-293 cell): We demonstrate that phosphorylation of serines 353 and 357 by glycogen synthase kinase-3beta (gsk3beta) induces a structural change of the hydrophilic loop of ps1the structural change of ps1 reduces the interaction with beta-catenin leading to decreased phosphorylation and ubiquitination of beta-catenin.
25. GSK3B down-regulates the activity of MAPT by phosphorylation at Ser721 (PVVSGDTsPRHLSNV), Ser515 (SGDRSGYsSPGSPGT), Ser717 (VYKSPVVsGDTSPRH), Thr522 (SSPGSPGtPGSRSRT), Thr498 (KTPPAPKtPPSSGEP), Ser519 (SGYSSPGsPGTPGSR), Ser531 (GSRSRTPsLPTPPTR), Ser512 (PPKSGDRsGYSSPGS), Thr548 (KKVAVVRtPPKSPSS), Ser713 (GAEIVYKsPVVSGDT), Thr529 (TPGSRSRtPSLPTPP), Ser516 (GDRSGYSsPGSPGTP), Thr534 (SRTPSLPtPPTREPK).
  Evidence (PMID 12387894; Homo sapiens, Alzheimer disease specific cell type): We found that cdk5 phosphorylated tau(441) at Thr-181, Ser-199, Ser-202, Thr-205, Thr-212, Ser-214, Thr-217, Thr-231, Ser-235, Ser-396, and Ser-404, but not at Ser-262, Ser-400, Thr-403, Ser-409, Ser-413, or Ser-422. GSK-3beta phosphorylated all the cdk5-catalyzed sites above except Ser-235.
  Evidence (PMID 9832145; Homo sapiens, Alzheimer disease specific cell type): Sequencing of 32P-labeled trypsin phosphopeptides from tau prephosphorylated by A-kinase (using unlabeled ATP) and further phosphorylated by GSK-3 in the presence of [gamma-32P]ATP revealed that Ser-195, Ser-198, Ser-199, Ser-202, Thr-205, Thr-231, Ser-235, Ser-262, Ser-356 and Ser-404 are phosphorylated, whereas if tau is not prephosphorylated by A-kinase, GSK-3 phosphorylates it at Thr-181, Ser-184, Ser-262, Ser-356 and Ser-400. These data suggest that (i) prephosphorylation of tau by A-kinase makes additional and different sites accessible for phosphorylation by GSK-3; (ii) phosphorylation of tau at these additional sites further inhibits the biological activity of tau in its ability to bind to microtubules and promote microtubule assembly.
  Evidence (PMID 12387894; Homo sapiens, Alzheimer disease specific cell type): Sequencing of 32P-labeled trypsin phosphopeptides from tau prephosphorylated by A-kinase (using unlabeled ATP) and further phosphorylated by GSK-3 in the presence of [gamma-32P]ATP revealed that Ser-195, Ser-198, Ser-199, Ser-202, Thr-205, Thr-231, Ser-235, Ser-262, Ser-356 and Ser-404 are phosphorylated, whereas if tau is not prephosphorylated by A-kinase, GSK-3 phosphorylates it at Thr-181, Ser-184, Ser-262, Ser-356 and Ser-400. These data suggest that (i) prephosphorylation of tau by A-kinase makes additional and different sites accessible for phosphorylation by GSK-3; (ii) phosphorylation of tau at these additional sites further inhibits the biological activity of tau in its ability to bind to microtubules and promote microtubule assembly.
  Evidence (PMID 9771888; Homo sapiens, Alzheimer disease specific cell type): Sequencing of 32P-labeled trypsin phosphopeptides from tau prephosphorylated by A-kinase (using unlabeled ATP) and further phosphorylated by GSK-3 in the presence of [gamma-32P]ATP revealed that Ser-195, Ser-198, Ser-199, Ser-202, Thr-205, Thr-231, Ser-235, Ser-262, Ser-356 and Ser-404 are phosphorylated, whereas if tau is not prephosphorylated by A-kinase, GSK-3 phosphorylates it at Thr-181, Ser-184, Ser-262, Ser-356 and Ser-400. These data suggest that (i) prephosphorylation of tau by A-kinase makes additional and different sites accessible for phosphorylation by GSK-3; (ii) phosphorylation of tau at these additional sites further inhibits the biological activity of tau in its ability to bind to microtubules and promote microtubule assembly.
26. GSK3B down-regulates MAPT by phosphorylation at Ser519 (SGYSSPGsPGTPGSR), Ser579 (NVKSKIGsTENLKHQ), Ser396 (DDKKAKTsTRSSAKT), Thr548 (KKVAVVRtPPKSPSS), Ser721 (PVVSGDTsPRHLSNV), Ser400 (AKTSTRSsAKTLKNR), Ser516 (GDRSGYSsPGSPGTP), Thr522 (SSPGSPGtPGSRSRT), Thr534 (SRTPSLPtPPTREPK).
  Evidence (PMID 21443865): The MAPT H1 haplotype and subhaplotypes may be associated with sporadic tauopathies including AD. And that, tau's phosphorylation is regulated by many protein kinases, including glycogen synthase kinase 3beta (GSK3B).
  Evidence (PMID 17078951; Homo sapiens; The effect has been demonstrated using P10636-8): Here, we found that prephosphorylation by pka promotes gsk-3beta-catalyzed tau phosphorylation at thr181, ser199, ser202, thr205, thr217, thr231, ser396 and ser422
  Evidence (PMID 21215781; Homo sapiens; The effect has been demonstrated using P10636-8): Tau pseudophosphorylation at specific sites such as s262, s293, s324 and s356 was reported to induce tau conformational change and attenuate tau binding to microtubules (fischer et al., 2009). Then, newly soluble tau proteins are targeted by post-translational modifications that directly or indirectly alter tau conformation, promoting tau dimerization in an anti-parallel manner. Stable tau dimers form tau oligomers, which continue in the aggregation process
  Evidence (PMID 20679343; Homo sapiens, Alzheimer disease specific cell type): Alzheimer disease neurons are characterized by extraneuronal plaques formed by aggregated amyloid-? Peptide and by intraneuronal tangles composed of fibrillar aggregates of the microtubule-associated tau protein. Tau is mostly found in a hyperphosphorylated form in these tangleswe find that three residues can be phosphorylated (ser-396, ser-400, and ser-404) by gsk3?
  Evidence (PMID 21215781; Homo sapiens; The effect has been demonstrated using P10636-8): Gsk3b phosphorylates tau at t231tau phosphorylation at t231, s235 and s262 also contributes to the dissociation of tau from microtubules
  Evidence (PMID 20308788; Homo sapiens, brain; The effect has been demonstrated using P10636-8): Abnormal hyperphosphorylation of tau appears to be crucial in neurofibrillary degeneration in alzheimer's disease (ad). Gsk-3beta phosphorylated tau at many sites, with ser199, thr205, and ser396 being the most favorable sites in cells.
  Evidence (PMID 9771888; Homo sapiens, neuron; The effect has been demonstrated using P10636-8): Tau is phosphorylated by gsk-3 at several sites found in alzheimer disease and its biological activity markedly inhibited only after it is prephosphorylated by a-kinase.
27. GSK3B acts, with unknown effect, on APP [receptor] by phosphorylation at Thr743 (VEVDAAVtPEERHLS).
  Evidence (PMID 8764598; in vitro): The sole site of phosphorylation in APPcyt by GSK-3beta was determined by phosphoamino acid analysis and phosphorylation of APPcyt mutant peptides to be Thr743 (numbering as for APP770).
28. GSK3B up-regulates BAX by phosphorylation at Ser163 (GGWDGLLsYFGTPTW).
  Evidence (PMID 15525785; Homo sapiens, neuron): Glycogen synthase kinase-3beta phosphorylates bax and promotes its mitochondrial localization during neuronal apoptosis. Gsk-3beta directly phosphorylated bax(alpha) on ser163
29. TRADD (Tumor necrosis factor receptor type 1-associated DEATH domain protein) up-regulates the activity of FADD by binding.
  Evidence (PMID 8565075; Homo sapiens, HEK-293 cell): The strong interaction between tradd and fadd occurs via their death domains.
  Evidence (PMID 18545270; Homo sapiens): Tradd recruits fadd
30. TRADD up-regulates the activity of CASP8 by binding.
  Evidence (PMID 14585074; Homo sapiens): Tradd recruits caspase-8
31. CDK5/CDK5R1 (complex: CDK5, CDK5R1) down-regulates MAPT by phosphorylation at Ser519 (SGYSSPGsPGTPGSR), Thr548 (KKVAVVRtPPKSPSS), Thr522 (SSPGSPGtPGSRSRT), Ser235 (SPQDSPPsKASPAQD).
  Evidence (PMID 12226093; Homo sapiens, Alzheimer disease specific cell type; The effect has been demonstrated using P10636-8): Phosphopeptide mapping revealed enhanced phosphorylation of ser(202)/thr(205) residues by p25-cdk5 considering the fact that phosphorylation of ser(202)/thr(205) antagonizes the tau-mediated nucleation of tubulin, p25-cdk5 may play a pivotal role in neuronal cell death in alzheimer's disease.
  Evidence (PMID 21215781; Homo sapiens; The effect has been demonstrated using P10636-8): However, other kinases, such as cdk5, p38 and pka, also phosphorylate tau at t231tau phosphorylation at t231, s235 and s262 also contributes to the dissociation of tau from microtubules
  Evidence (PMID 21215781; Homo sapiens): Cdk5 regulates app (amyloid precursor protein) processing and tau hyperphosphorylationtau phosphorylation at t231, s235 and s262 also contributes to the dissociation of tau from microtubules
32. CDK5/CDK5R1 (complex) down-regulates the activity of MAPT by phosphorylation at Thr534 (SRTPSLPtPPTREPK), Thr548 (KKVAVVRtPPKSPSS), Thr529 (TPGSRSRtPSLPTPP), Ser552 (VVRTPPKsPSSAKSR), Ser721 (PVVSGDTsPRHLSNV), Ser713 (GAEIVYKsPVVSGDT), Thr498 (KTPPAPKtPPSSGEP), Ser519 (SGYSSPGsPGTPGSR), Ser531 (GSRSRTPsLPTPPTR), Ser516 (GDRSGYSsPGSPGTP), Thr522 (SSPGSPGtPGSRSRT).
  Evidence (PMID 12387894; Homo sapiens, Alzheimer disease specific cell type): We found that cdk5 phosphorylated tau(441) at Thr-181, Ser-199, Ser-202, Thr-205, Thr-212, Ser-214, Thr-217, Thr-231, Ser-235, Ser-396, and Ser-404, but not at Ser-262, Ser-400, Thr-403, Ser-409, Ser-413, or Ser-422. GSK-3beta phosphorylated all the cdk5-catalyzed sites above except Ser-235.
33. BAX (Apoptosis regulator BAX) up-regulates Apoptosis (phenotype) (indirect).
  Evidence (PMID 23567751; Homo sapiens): The mitochondrial pathway of apoptosis proceeds when the outer mitochondrial membrane (OMM) is compromised by the pro-apoptotic BCL-2 family members, BAK and BAX. Once activated, BAK and BAX form proteolipid pores in the OMM leading to mitochondrial outer membrane permeabilization (MOMP), and the release of inner membrane space proteins, such as cytochrome c, which promotes caspase activation.
34. BAX up-regulates CYCS by relocalization.
  Evidence (PMID 10629050; Homo sapiens; Translocation from Mitochondria to Cytosol): The integration of bax oligomers in the outer mitochondrial membrane is followed by cytochrome crelease
35. BAX down-regulates the activity of BCL2 by binding.
  Evidence (PMID 8358790): Bax shows extensive amino acid homology with Bcl-2 and forms homodimers and heterodimers with Bcl-2 in vivo. When Bax predominates, programed cell death is accelerated, and the death repressor activity of Bcl-2 is countered.
36. BAX up-regulates CYCS (indirect).
  Evidence (PMID 18097445; Homo sapiens): This process of mitochondrial outer membrane permeabilization (momp) results in the release of cycs.it is commonly thought that bax and bak form pores in membranes
37. FADD (FAS-associated death domain protein) up-regulates the activity of CASP8 by binding.
  Evidence (PMID 11717445; Homo sapiens): Fadd recruits caspase-8 through homotypic interactions of death-effector domains (deds), leading to caspase-8 activation and apoptosis. In turn, fadd recruits the zymogen form of the apoptosis-initiating protease caspase-8, through homophilic interaction of death effector domains.
38. NAE1 (NEDD8-activating enzyme E1 regulatory subunit) up-regulates Apoptosis (phenotype) (indirect).
  Evidence (PMID 25568892; Homo sapiens, neuron): Overexpression of AppBp1 in primary neurons induces apoptosis through the neddylation pathway
39. CASP8 (Caspase-8) up-regulates the activity of PSEN2 by cleavage at Asp326 (YDPEMEEdSYDSFGE), Asp329 (EMEEDSYdSFGEPSY).
  Evidence (PMID 10069390; in vitro): In decreasing order of activity, caspase-8, -3, -1, -6 and -7 proteolysed PS2 at the recognition site D326SYD329.
40. CASP8 up-regulates the activity of PSEN1 [receptor] by cleavage at Asp333 (DTVAENDdGGFSEEW), Asp345 (EEWEAQRdSHLGPHR).
  Evidence (PMID 10069390; in vitro): Remarkably, the caspases acting on PS1 could be subdivided in two groups. One group, containing caspase-8, -6 and -11, cleaved PS1 after residues ENDD329 and to a lesser extent after residues AQRD341. A second group consisting of caspase-3, -7 and -1 acted uniquely on AQRD341. Importantly, these two cleavage sites were also recognized by caspases in the C-terminal PS1 fragment produced by constitutive proteolysis.
41. CASP8 up-regulates Apoptosis (phenotype) (indirect).
  Evidence (PMID 14585074; Homo sapiens): Downstream of caspase-8 activation, apoptosis induction takes place
42. CASP8 up-regulates the activity of CASP3 by cleavage.
  Evidence (PMID 16964285; Homo sapiens, HEK-293 cell): Casp8 induces apoptosis by directly activating casp3.
  Evidence (PMID 21295084; Homo sapiens): Triggering of the DISC leads to caspase-8 activation. Active caspase-8 cleaves caspase-3 which, in type I cells, leads to cell death induction.
  Evidence (PMID 10988287; Mus musculus, MEF cell): The temporal pattern of caspase-8 cleavage is consistent with the possibility that it may function upstream of caspase-3 during p53-dependent apoptosis.
43. CASP8 up-regulates the activity of CYCS (indirect).
  Evidence (PMID 10364179; Homo sapiens, JURKAT cell; Translocation from Mitochondria to Cytosol): Caspase-8 triggered rapid cytochrome c release from mitochondria. The effect was indirect.
44. CASP8 up-regulates the activity of BID by cleavage at Asp60 (GYDELQTdGNRSSHS).
  Evidence (PMID 9727492; Homo sapiens, MCF-7 cell): Caspase-8 cleaves bid at aspartic acid residue 60 (asp60) cleavage of bid by casp8 releases its potent proapoptotic activity
45. Neurofibrillary tangle formation (phenotype) up-regulates Apoptosis (phenotype) (indirect).
  Evidence (PMID 11578751; Homo sapiens): Alzheimer's disease, the cause of one of the most common types of dementia, is a brain disorder affecting the elderly and is characterized by the formation of two main protein aggregates: senile plaques and neurofibrillary tangles, which are involved in the process leading to progressive neuronal degeneration and death
46. Amyloid_fibril_formation (phenotype) up-regulates Apoptosis (phenotype) (indirect).
  Evidence (PMID 11578751; Homo sapiens, Alzheimer disease specific cell type): Alzheimer's disease, the cause of one of the most common types of dementia, is a brain disorder affecting the elderly and is characterized by the formation of two main protein aggregates: senile plaques and neurofibrillary tangles, which are involved in the process leading to progressive neuronal degeneration and death
47. BCL2 (Apoptosis regulator Bcl-2) down-regulates the activity of BAX by binding.
  Evidence (PMID 8183370; Homo sapiens, B-lymphocyte, lymphoma cell): Bcl-2 has the unique oncogenic role of extending cell survival by inhibiting a variety of apoptotic deaths. Bcl-2 exerts its action through heterodimerization with bax.
48. BCL2 down-regulates Apoptosis (phenotype) (indirect).
  Evidence (PMID 1286168; Homo sapiens): Bcl-2 functions to inhibit apoptosis in a variety of in vitro and in vivo experiments, suggesting interference with a central mechanism of apoptosis
49. BCL2 down-regulates the activity of CYCS (indirect).
  Evidence (PMID 12624108; Homo sapiens, HeLa cell): Bcl-2 blocked the release of mitochondrial cytochrome c
50. CASP3 (Caspase-3) up-regulates the activity of PSEN1 [receptor] by cleavage at Asp345 (EEWEAQRdSHLGPHR).
  Evidence (PMID 10069390; in vitro): Remarkably, the caspases acting on PS1 could be subdivided in two groups. One group, containing caspase-8, -6 and -11, cleaved PS1 after residues ENDD329 and to a lesser extent after residues AQRD341. A second group consisting of caspase-3, -7 and -1 acted uniquely on AQRD341. Importantly, these two cleavage sites were also recognized by caspases in the C-terminal PS1 fragment produced by constitutive proteolysis.
51. CASP3 up-regulates the activity of PSEN2 by cleavage at Asp329 (EMEEDSYdSFGEPSY), Asp326 (YDPEMEEdSYDSFGE).
  Evidence (PMID 10069390; in vitro): In decreasing order of activity, caspase-8, -3, -1, -6 and -7 proteolysed PS2 at the recognition site D326SYD329.
52. CASP3 up-regulates Apoptosis (phenotype) (indirect).
  Evidence (PMID 14585074; Homo sapiens): Caspase-3 is responsible for apoptosis execution
53. BID (BH3-interacting domain death agonist) up-regulates BAX by binding.
  Evidence (PMID 12242151; Homo sapiens): We find short peptides representing the alpha-helical bh3 domains of bid or bim are capable of inducing oligomerization of bak and bax to release cytochrome cthe first alfa helix of bax plays a necessary role in its ligand-induced activation by the bh3-only proteins bid and puma
  Evidence (PMID 15574335; Homo sapiens): We find short peptides representing the alpha-helical bh3 domains of bid or bim are capable of inducing oligomerization of bak and bax to release cytochrome cthe first alfa helix of bax plays a necessary role in its ligand-induced activation by the bh3-only proteins bid and puma
  Evidence (PMID 17289999; Homo sapiens): We find short peptides representing the alpha-helical bh3 domains of bid or bim are capable of inducing oligomerization of bak and bax to release cytochrome cthe first alfa helix of bax plays a necessary role in its ligand-induced activation by the bh3-only proteins bid and puma
  Evidence (PMID 10629050; Homo sapiens): Bid, a bh3-domain-only protein which interacts with bax, was able to trigger a conformational change in bax.
54. BID up-regulates the activity of CYCS (indirect).
  Evidence (PMID 9727492; Homo sapiens; Translocation from Mitochondria to Cytosol): TBID induces first the clustering of mitochondria around the nuclei and release of cytochrome c.
55. CYCS (Cytochrome c) up-regulates the activity of APAF1 by binding.
  Evidence (PMID 15907471; Homo sapiens): Cytochrome c (Cyt c) is then released from the intermembrane space of the mitochondrion into the cytosol, where it binds to apoptotic protease-activating factor 1 (Apaf-1) in the presence of ATP/dATP to form the apoptosome.
  Evidence (PMID 15829969; Homo sapiens): During apoptosis, Apaf-1 binds to cytochrome c and in the presence of ATP/dATP forms an apoptosome, leading to the recruitment and activation of the initiator caspase, caspase-9.
  Evidence (PMID 16977332; Homo sapiens): Apaf-1 exists in an inactive conformation in cells and is activated through binding to cytochrome c and dATP.
  Evidence (PMID 9267021; Homo sapiens; Cytochrome C released from mitochondria): Once released from mitochondria, cytochrome c binds to Apaf-1, which may trigger the activation of caspase-3 in the presence of dATP.
56. Apoptosome (complex: APAF1, CASP9, CYCS) up-regulates the activity of CASP3 by cleavage.
  Evidence (PMID 15657060; Homo sapiens): Following autoprocessing in the apoptosome, caspase-9 cleaves and activates caspase-3.

Genes: APAF1, APH1A, APP, BAX, BCL2, BID, CAPN1, CASP3, CASP8, CASP9, CAST, CDK5, CDK5R1, CYCS, FADD, GSK3A, GSK3B, MAPT, NAE1, NCSTN, PSEN1, PSEN2, PSENEN, TNF, TNFRSF1A, TRADD